Proteins and protein isoforms in glycolysis/gluconeogenesis, TCA cycle, pentose phosphate pathway, galactose metabolism, and glutamine metabolism pathways
Quantitative Analysis of Energy Metabolic Pathways in MCF-7 Breast Cancer Cells by Selected Reaction Monitoring Assay. Andrei P. Drabovich, et al. Mol Cell Proteomics. 2012 Aug;11(8):422-434. PMC3412972, F2

Proteins and protein isoforms in glycolysis/gluconeogenesis, TCA cycle, pentose phosphate pathway, galactose metabolism, and glutamine metabolism pathways. In total, out of 79 proteins, 50 proteins were identified by LC-MS/MS and quantified by SRM (highlighted in green), nine proteins were identified, but not quantified (highlighted in pink), five proteins were not identified, but quantified (highlighted in blue), and 15 proteins were neither identified, nor quantified (not highlighted). Enzymes in the presented energy metabolic pathways catalyze: (1) conversion of glucose or galactose through glycolysis into pyruvate, which is used in the TCA cycle to produce NADH; (2) conversion of glutamine to 2-oxoglutarate, which is used in the TCA cycle (3) generation of NADPH and conversion of glucose or galactose through the pentose phosphate pathway into ribulose 5-phosphate or erythrose-4-phosphate, used in the synthesis of nucleotides and aromatic aminoacids, respectively.

Text mining of the figure suggests these Homo sapiens genes: RPE, GALM, PGD, TKT, RPIA, GALK2, PGM2, HK3, GCK, G6PC2, G6PD, GALT, GALE, PFKL, FBP1, PFKM, FBP2, PFKP, ALDOA, ALDOC, ALDOB, CS, IS1, ENO1, ACO2, SRM, FH, IDH3G, SUCLG2, GLS, DLST, LDHA, DLD, LDHB, PCK2
